ERG12 (SGD:S000004821)
Organism: Saccharomyces cerevisiae S288C
Type: Gene Ontology causal activity model

Annotated activities:
- ERG12 has mevalonate kinase activity [direct assay: PMID 16477420]
- ERG12 acts in ergosterol biosynthetic process [mutant phenotype: PMID 200835]
- ERG12 acts in obsolete farnesyl diphosphate biosynthetic process, mevalonate pathway [mutant phenotype: PMID 200835]
- ERG12 acts in isopentenyl diphosphate biosynthetic process, mevalonate pathway [mutant phenotype: PMID 200835]
Other statements:
- ERG12 (located in cytoplasm) [high throughput direct assay: PMID 14562095]
- ERG12 (located in cytosol) [high throughput direct assay: PMID 26928762]
- ERG12 (located in nucleus) [high throughput direct assay: PMID 14562095]